Pathway: L-threonine biosynthesis
Organism: Escherichia fergusonii (strain ATCC 35469 / DSM 13698 / CCUG 18766 / IAM 14443 / JCM 21226 / LMG 7866 / NBRC 102419 / NCTC 12128 / CDC 0568-73)

Class: Amino-acid biosynthesis

Sub-pathway: L-threonine from L-aspartate
Step 4 of 5: Homoserine kinase, gene thrB (EFER_0002), UniProt B7LWR1, EC 2.7.1.39
  L-homoserine + ATP = O-phospho-L-homoserine + ADP + H(+) [RHEA:13985]
  Location: Cytoplasm
  Evidence for the pathway: by sequence model
